Variant: ITGB3 gain-of-function mutation
KEGG variant 3690v2, Homo sapiens
Type: Gain of function
Gene: ITGB3  integrin subunit beta 3

[Variations]
- mutations; OmimVar: 173470

[Networks]
- IgSF CAM signaling (nt06546)
- Integrin signaling (nt06548)

[Diseases]
- Bleeding disorder platelet-type (H01235)

[References]
- Ghevaert C et al. A nonsynonymous SNP in the ITGB3 gene disrupts the conserved membrane-proximal cytoplasmic salt bridge in the alphaIIbbeta3 integrin and cosegregates dominantly with abnormal proplatelet formation and macrothrombocytopenia. Blood 111:3407-14 (2008) doi:10.1182/blood-2007-09-112615
- Kobayashi Y et al. Identification of the integrin beta3 L718P mutation in a pedigree with autosomal dominant thrombocytopenia with anisocytosis. Br J Haematol 160:521-9 (2013) doi:10.1111/bjh.12160
